boka (ZFIN:ZDB-GENE-040801-131)
GO-CAM causal activity model. Organism: Danio rerio.

Annotated activities:
- boka acts causally upstream of or within not positive regulation of apoptotic process [direct assay: PMID 16888646]